Short‐term tetrabromobisphenol A exposure promotes fibrosis of human uterine fibroid cells in a 3D culture system through TGF‐beta signaling
Short‐term tetrabromobisphenol A exposure promotes fibrosis of human uterine fibroid cells in a 3D culture system through TGF‐beta signaling. Jingli Liu, et al. FASEB J. 2022 Feb;36(2):e22101. PMC8852695, F8

Activation of TGFB/SMAD signaling pathway induced by TBBPA in 3D ht‐UtLM spheroids at the protein level. TGF‐β phospho‐protein array was assessed at 3 h after treatment and analyzed by IPA. TGFB bound to the receptor complex and subsequently phosphorylated TGFBR1, which in turn phosphorylated SMAD2 and SMAD3. SMAD4 then bound to p‐SMAD2/3 and translocated to the nucleus to transcribe genes regulating fibrosis or early development

Candidate Homo sapiens genes, from OCR of the figure and alias matching: NODAL, GSC, IRF7
Candidate Mus musculus genes, from OCR of the figure and alias matching: Smad3, Smad4, Nodal, Gsc, Smad7, Irf7
